Pathway figure: Proposed model demonstrates how Se influences the pro-inflammatory response in the tumor microenvironment and cancer cells
Paper: Selenium and Selenoproteins: Mechanisms, Health Functions, and Emerging Applications. Yan Shahidin, et al. Molecules. 2025 Feb;30(3). PMC11820089, F8

Caption: The proposed model demonstrates how Se influences the pro-inflammatory response in the tumor microenvironment and cancer cells. Se may act as a pro-oxidant, generating ROS and stimulating the Akt and NF-κB signaling pathway. Alternatively, it may function as an antioxidant by driving the synthesis of selenoproteins like TrxR, which relocates to the nucleus to activate NF-κB, thereby promoting the expression of pro-inflammatory cytokine genes and recruiting leukocytes. The proposed mechanism is adapted from [151]
